MNXR189075: D-Galactosyl-N-acetyl-D-galactosaminyl-(N-acetylneuraminyl)-D- galactosyl-D-glucosylceramide galactohydrolase

Reaction: GM1-pool (MNXM1103857) + H2O (WATER) = GM2-pool (MNXM1103861) + D-Galactose (MNXM1364488)
Not balanced or not checked.
EC numbers: 3.2.1.23 (beta-galactosidase)

The same reaction in each source database:
- BiGG r1411 (D-Galactosyl-N-acetyl-D-galactosaminyl-(N-acetylneuraminyl)-D- galactosyl-D-glucosylceramide galactohydrolase): D-Galactose + GM2-pool = H2O H2O + GM1-pool
